# PP2A-F43B10.1 phosphatase complex
Organism: Caenorhabditis elegans
Complex Portal accession: CPX-1373

Predicted serine/threonine phosphatase complex with phosphatase activity driven by let-92.

Properties: The complex consists of a common heterodimeric core enzyme, composed of catalytic subunit let-92 (serine/threonine protein phosphatase), and constant regulatory subunit paa-1, that associates with a variety of regulatory subunits which confer distinct properties to the holoenzyme. In this complex the core holoenzyme interacts with the regulatory subunit F43B10.1 (Q17744).

Gene Ontology: phosphoprotein phosphatase activity (GO:0004721); protein phosphatase type 2A complex (GO:0000159)

Components:
- manganese(2+) (CHEBI:29035)
- let-92 (Serine/threonine-protein phosphatase 2A catalytic subunit, UniProt G5EGK8)
- paa-1 (Probable serine/threonine-protein phosphatase PP2A regulatory subunit, UniProt Q09543)
- F43B10.1 (UniProt Q17744)

EC: 3.1.3.16
Evidence: biological system reconstruction evidence based on inference from background scientific knowledge used in manual assertion (ECO:0005547)
References: PMID 23336080